mycothiol biosynthesis

Organisms with evidence: Archaeoglobus fulgidus, Mycobacterium tuberculosis H37Rv, Zea mays, Dictyostelium discoideum, Corynebacterium glutamicum ATCC 13032, Mycolicibacterium smegmatis MC2 155, Mycolicibacterium smegmatis
Source: MetaCyc
The source copy stores no step order; order and directions below are inferred from shared metabolites.

Identifier: PWY1G-0
Synonyms: MSH biosynthesis
Pathway class: Reductant Biosynthesis
Expected taxonomic range: Actinobacteria

Steps:
1. D-glucopyranose 6-phosphate => 1D-myo-inositol 3-monophosphate (EC 5.5.1.4; MYO-INOSITOL-1-PHOSPHATE-SYNTHASE-RXN)
   enzyme: inositol-1-phosphate synthase [Archaeoglobus fulgidus], encoded by AF1794 (O28480); activated by Zn2+ (allosteric), Mn2+ (allosteric)
   enzyme: inositol-1-phosphate synthase [Mycobacterium tuberculosis], encoded by ino1 (Rv0046c)
   enzyme: 1L-inositol 1-phosphate synthase, gene not recorded (protein MIPS subunit); inhibited by 2-deoxyglucose 6-phosphate (competitive), NADH (competitive)
   enzyme: myo-inositol-3-monophosphate synthase [Zea mays], encoded by MIPS (Q9FPK7)
   enzyme: inositol-3-phosphate synthase [Dictyostelium discoideum], encoded by ino1 (DDB_G0285505)
2. UDP-N-acetyl-α-D-glucosamine + 1D-myo-inositol 3-monophosphate => 1-O-(2-acetamido-2-deoxy-α-D-glucopyranosyl)-1D-myo-inositol 3-phosphate + UDP + H+ (EC 2.4.1.250; RXN-6501)
   enzyme: D-inositol-3-phosphate glycosyltransferase [Corynebacterium glutamicum], encoded by mshA (Cgl0401)
3. 1-O-(2-acetamido-2-deoxy-α-D-glucopyranosyl)-1D-myo-inositol 3-phosphate + H2O => 1-(2-acetamido-2-deoxy-α-D-glucopyranosyl)-1D-myo-inositol + phosphate (RXN-11015)
   enzyme: mycothiol glycosyltransferase, gene not recorded
4. 1-(2-acetamido-2-deoxy-α-D-glucopyranosyl)-1D-myo-inositol + H2O => 1-(2-amino-2-deoxy-α-D-glucopyranosyl)-1D-myo-inositol + acetate (EC 3.5.1.103; RXN1G-2)
   enzyme: N-acetyl-1-D-myo-inositol-2-amino-2-deoxy-α-D-glucopyranoside deacetylase [Mycobacterium tuberculosis], encoded by mshB (Rv1170); cofactors: Zn2+
5. 1-(2-amino-2-deoxy-α-D-glucopyranosyl)-1D-myo-inositol + L-cysteine + ATP => H+ + deacetylmycothiol + AMP + diphosphate (EC 6.3.1.13; RXN1G-121)
   enzyme: L-cysteine : 1 D-myo-inositol 2-amino-2-deoxy-α-D-glucopyranoside ligase [Mycobacterium smegmatis], encoded by mshC (MSMEG_4189)
   enzyme: L-cysteine : 1 D-myo-inositol 2-amino-2-deoxy-alpha-D-glucopyranoside ligase [Mycobacterium smegmatis], encoded by mshC (A0QZY0;A0QZY0)
6. deacetylmycothiol + acetyl-CoA => H+ + mycothiol + coenzyme A (EC 2.3.1.189; RXN1G-4)
   enzyme: mycothiol synthase [Mycobacterium tuberculosis], encoded by mshD (Rv0819); located in cytosol

Genes (7): AF1794, ino1, MIPS, mshA, mshB, mshC, mshD
